MNXR161826: Phospholipid: diacylglycerol acyltransferase (18:1(9Z)/16:1(9Z)/18:1(9Z))

Reaction: 1-22:6(4Z,7Z,10Z,13Z,16Z,19Z)-2-lysophosphatidylcholine + Triacylglycerol (18:1(9Z)/16:1(9Z)/18:1(9Z)) = Phosphatidylcholine(22:6(4Z,7Z,10Z,13Z,16Z,19Z)/18:1(9Z)) + 1,2-Diacyl-sn-glycerol (1-(9Z)-octadecenoyl,2-(9Z)-hexadecenoyl, 18:1(9Z)/16:1(9Z))
Not balanced or not checked.
Compounds:
- 1-22:6(4Z,7Z,10Z,13Z,16Z,19Z)-2-lysophosphatidylcholine (MNXM1091655; biggM:1agpc226)
- Triacylglycerol (18:1(9Z)/16:1(9Z)/18:1(9Z)) (MNXM1094217; biggM:tag1819Z1619Z1819Z)
- Phosphatidylcholine(22:6(4Z,7Z,10Z,13Z,16Z,19Z)/18:1(9Z)) (MNXM1093813; biggM:pc226n31819Z)
- 1,2-Diacyl-sn-glycerol (1-(9Z)-octadecenoyl,2-(9Z)-hexadecenoyl, 18:1(9Z)/16:1(9Z)) (MNXM147343; biggM:12dgr1819Z1619Z)

The same reaction in each source database:
- BiGG PLDAGAT_OLE_HDE_OLE_PC_7_c (Phospholipid: diacylglycerol acyltransferase (18:1(9Z)/16:1(9Z)/18:1(9Z))): 1-22:6(4Z,7Z,10Z,13Z,16Z,19Z)-2-lysophosphatidylcholine + Triacylglycerol (18:1(9Z)/16:1(9Z)/18:1(9Z)) = 1,2-Diacyl-sn-glycerol (1-(9Z)-octadecenoyl,2-(9Z)-hexadecenoyl, 18:1(9Z)/16:1(9Z)) + Phosphatidylcholine(22:6(4Z,7Z,10Z,13Z,16Z,19Z)/18:1(9Z))
